Organism: Mus musculus
Source: PhosphoSitePlus regulatory sites

Modified sites with a known effect (13):
- S329 phosphorylation: RKSLPKVsYVTAMDL | domain Neur_chan_memb | function: intracellular localization | process: neural plasticity; signaling pathway regulation | note: Nogo-A signaling | PMID 31618635
- K363 ubiquitylation: HYFVSNRkPSKDKDK | domain Neur_chan_memb | function: protein degradation; receptor internalization, altered | note: regulation of the late endosomal/lysosomal trafficking of GABA receptors, regulation of synaptic transmission | PMID 19815531
- S365 phosphorylation: FVSNRKPsKDKDKKK | domain Neur_chan_memb | function: receptor desensitization, altered | PMID 17875639
- K366 ubiquitylation: VSNRKPSkDKDKKKK | domain Neur_chan_memb | function: protein degradation; receptor internalization, altered | note: regulation of the late endosomal/lysosomal trafficking of GABA receptors, regulation of synaptic transmission | PMID 19815531
- K368 ubiquitylation: NRKPSKDkDKKKKNP | domain Neur_chan_memb | function: protein degradation; receptor internalization, altered | note: regulation of the late endosomal/lysosomal trafficking of GABA receptors, regulation of synaptic transmission | PMID 19815531
- K370 ubiquitylation: KPSKDKDkKKKNPLL | domain Neur_chan_memb | function: protein degradation; receptor internalization, altered | note: regulation of the late endosomal/lysosomal trafficking of GABA receptors, regulation of synaptic transmission | PMID 19815531
- K371 ubiquitylation: PSKDKDKkKKNPLLR | domain Neur_chan_memb | function: protein degradation; receptor internalization, altered | note: regulation of the late endosomal/lysosomal trafficking of GABA receptors, regulation of synaptic transmission | PMID 19815531
- K372 ubiquitylation: SKDKDKKkKNPLLRM | domain Neur_chan_memb | function: protein degradation; receptor internalization, altered | note: regulation of the late endosomal/lysosomal trafficking of GABA receptors, regulation of synaptic transmission | PMID 19815531
- K373 ubiquitylation: KDKDKKKkNPLLRMF | domain Neur_chan_memb | function: protein degradation; receptor internalization, altered | note: regulation of the late endosomal/lysosomal trafficking of GABA receptors, regulation of synaptic transmission | PMID 19815531
- Y403 phosphorylation: LQERDEEyGYECLDG | domain Neur_chan_memb | function: receptor inactivation, induced; activity, induced; receptor internalization, inhibited | process: neural plasticity | note: potentiated GABA currents; neurogenesis, reduces depressive like behaviors; knockout leads to increease in GABA mediated tonic current, in females only | PMID 17442679; 23904608; 24068823
- Y405 phosphorylation: ERDEEYGyECLDGKD | domain Neur_chan_memb | function: receptor inactivation, induced; activity, induced; receptor internalization, inhibited | process: neural plasticity | note: potentiated GABA currents; neurogenesis, reduces depressive like behaviors; knockout leads to increease in GABA mediated tonic current, in females only | PMID 17442679; 23904608; 24068823
- Y411 phosphorylation: LQERDEEyGYECLDG | domain Neur_chan_memb | function: activity, induced; receptor internalization, altered | note: spatial object recognition in mice | PMID 19903874
- Y413 phosphorylation: ERDEEYGyECLDGKD | domain Neur_chan_memb | function: activity, induced; receptor internalization, altered | note: spatial object recognition in mice | PMID 19903874

Protein: Gabrg2 (gamma-aminobutyric acid type A receptor, subunit gamma 2)
Protein type: Channel, chloride; Channel, ligand-gated; Membrane protein, integral; Membrane protein, multi-pass; Transporter; Transporter, ion channel
UniProt: P22723-2
